Class: protein

Ligands:
1. codrituzumab (antibody, binding, selective; human; PMID 20847643)

Target: glypican 3
Family: Tumour-associated antigens
Genes: human GPC3; mouse Gpc3; rat Gpc3